MTA1: innate immunity interactions
Curated in InnateDB. Organism: Homo sapiens.

- BCL11B physically interacts with MTA1 (physical interaction). coimmunoprecipitation, T cell, T-lymphocyte cell line, PMID 16091750; gst pull down, PMID 16091750; pull down, PMID 16091750
- CSNK1G2 physically interacts with MTA1 (physical interaction; CSNK1G2 as enzyme). two hybrid, PMID 15077195; gst pull down, PMID 15077195; anti tag coimmunoprecipitation, epithelial cell, breast cancer cell line, PMID 15077195; pull down, PMID 15077195
- EED interacts with MTA1 (physical association). anti bait coimmunoprecipitation, epithelial cell, prostate gland, PMID 24457600; affinity chromatography technology, PMID 24457600
- MTA1 interacts with ELAVL1 (physical association; MTA1 rna). coimmunoprecipitation, epithelial cell, cervical cancer cell line, PMID 15257295
- MTA1 physically interacts with CHD3 (physical interaction). anti tag coimmunoprecipitation, epithelial cell, connective tissue, PMID 12431981
- MTA1 physically interacts with HDAC2 (physical interaction; HDAC2 as enzyme). anti tag coimmunoprecipitation, epithelial cell, connective tissue, PMID 12431981; pull down, PMID 11146623
- MTA1 physically interacts with ITGB3BP (physical interaction). two hybrid, PMID 15254226; gst pull down, PMID 15254226; coimmunoprecipitation, epithelial cell, breast adenocarcinoma cell line, PMID 15254226; pull down, PMID 15254226
- MTA1 physically interacts with MBD3L2 (physical interaction). gst pull down, kidney cell line, PMID 15701600; pull down, PMID 15701600
- Phosphorylation of MTA1 by CSNK1G2 (phosphorylation; CSNK1G2 as enzyme, MTA1 as enzyme target). protein kinase assay, PMID 15077195
- RNF2 interacts with MTA1 (physical association). coimmunoprecipitation, epithelial cell, prostate gland, PMID 24457600; affinity chromatography technology, PMID 24457600
- SUZ12 interacts with MTA1 (physical association). anti bait coimmunoprecipitation, epithelial cell, prostate gland, PMID 24457600; affinity chromatography technology, PMID 24457600
- ZNF219 interacts with MTA1 (physical association). anti tag coimmunoprecipitation, epithelial cell, embryonic kidney cell line, PMID 26186194